Pathway: protoheme biosynthesis
Organism: Corynebacterium diphtheriae (strain ATCC 700971 / NCTC 13129 / Biotype gravis)

Class: Porphyrin-containing compound metabolism

Member: Coproporphyrin III ferrochelatase, gene cpfC (DIP1280), UniProt Q6NH66, EC 4.99.1.9
  coproporphyrin III + Fe(2+) => Fe-coproporphyrin III + 2 H(+) [RHEA:49572]
  Location: Cytoplasm
  Evidence for the pathway: by sequence model
